A3galt2 (Alpha-1,3-galactosyltransferase 2, A0A4Z3), Rattus norvegicus

Lipid metabolism enzyme curated in SwissLipids (SLP:000000794). Curated reactions: 2.

- Lactosyl ceramide (d18:1(4E)) + UDP-alpha-D-galactose => alpha-D-galactosyl-(1->3)-beta-D-galactosyl-(1->4)-beta-D-glucosyl-(11')-N-acylsphing-4-enine + H+ + UDP [RHEA:42001]
- 1 alpha-D-galactosyl-(1->4)-beta-D-galactosyl-(1->4)-beta-D-glucosyl-(11)-ceramide + 1 UDP-alpha-D-galactose => 1 H+ + 1 UDP + 1 an alpha-D-galactosyl-(1->3)-alpha-D-galactosyl-(1->4)-beta-D-galactosyl-(1->4)-beta-D-glucosyl-(11')-Cer [RHEA:56741]